Organism: Syntrophotalea carbinolica (strain DSM 2380 / NBRC 103641 / GraBd1) (Pelobacter carbinolicus)

Sub-pathway: S-adenosyl-L-methionine from L-methionine
Step 1 of 1: S-adenosylmethionine synthase, gene metK (Pcar_1928), UniProt Q3A388, EC 2.5.1.6
  L-methionine + ATP + H2O = S-adenosyl-L-methionine + phosphate + diphosphate [RHEA:21080]
  Cofactors: Mg(2+), K(+)
  Location: Cytoplasm
  Function: Catalyzes the formation of S-adenosylmethionine (AdoMet) from methionine and ATP. The overall synthetic reaction is composed of two sequential steps, AdoMet formation and the subsequent tripolyphosphate hydrolysis which occurs prior to release of AdoMet from the enzyme.
  Evidence for the pathway: by sequence model

Pathway: S-adenosyl-L-methionine biosynthesis (amino-acid biosynthesis) in Syntrophotalea carbinolica (strain DSM 2380 / NBRC 103641 / GraBd1) (Pelobacter carbinolicus).
